Protoheme biosynthesis in Yersinia pestis bv. Antiqua (strain Nepal516)

Class: Porphyrin-containing compound metabolism

Sub-pathway: protoheme from protoporphyrin-IX
Step 1 of 1: Ferrochelatase, gene hemH (YPN_0972), UniProt Q1CL26, EC 4.98.1.1
  heme b + 2 H(+) = protoporphyrin IX + Fe(2+) [RHEA:22584]
  Location: Cytoplasm
  Evidence for the pathway: by sequence model
